Kinetic measurements of one enzymatic reaction
Bacillus subtilis: Thiolester hydrolases (EC 3.1.2), srfAD (Q08788). Source: Characterization of the surfactin synthetase C-terminal thioesterase domain as a cyclic depsipeptide synthase (PMID 12416979).
  - forward direction

Reaction: N-[(R)-3-Hydroxybutyryl]-L-glutamyl-L-leucyl-D-leucyl-L-valyl-2,3-diaminopropionyl-D-leucyl-L-leucyl-N-acetylcysteamine thioester <-> H2O + N-Acetylcysteamine + Surfactin containing Dap(5) (SABIO-RK)